Operon: speE to speB operon
Species: Bacillus subtilis 168
Database: SubtiWiki

Genes in order:
1. speE (BSU_37500): spermidine synthase
2. speB (BSU_37490): N1-aminopropylagmatinase

Sigma factor: sigA
